Mir196a-2 (MGI:MGI:3618739)
Organism: Mus musculus
Type: Gene Ontology causal activity model

Annotated activities:
- Mir196a-2 acts causally upstream of or within Wnt signaling pathway (occurs in skin) [PMID 16682203]
- Mir196a-2 acts causally upstream of or within miRNA-mediated post-transcriptional gene silencing (occurs in trunk mesenchyme) [PMID 15361871]
- Mir196a-2 acts causally upstream of or within miRNA-mediated gene silencing by mRNA destabilization [PMID 15105502]
- Mir196a-2 acts causally upstream of or within negative regulation of gene expression [PMID 15105502]
- Mir196a-2 acts causally upstream of or within cellular response to leukemia inhibitory factor [PMID 20439489]
- Mir196a-2 acts causally upstream of or within miRNA-mediated gene silencing by mRNA destabilization (occurs in embryo; input Hoxb8) [PMID 15361871]